Caption: Antitumor and protumor functions of γδ T cells. γδ T cells have both direct and indirect antitumor effects. Direct antitumor effects are mediated by lysing the tumor through the perforin-granzyme pathway, providing an early source of the inflammatory cytokines such as IFN-γ and TNF-α, eliminating Fas+ and TRAIL-R+ tumor cells, and ADCC. The indirect antitumor role of γδ T cells is mediated by polarized γδ Tfh cells, which promote B-cell antibody secretion. Besides, γδ T cells also present antigens for αβ T cell priming, trigger dendritic cell (DC) maturation, and induce robust NK cell-mediated antitumor cytotoxicity to play indirect antitumor role. With regard to their protumor effect, γδ T cells can polarize into FOXP3+ γδ Treg cells, and γδ T17 cells. In addition, Vδ1 T cells are another subset of γδ T cells that possess protumor activity. γδ T cells are able to directly impair αβ T cells and DC antitumor immunocyte function. γδ T cells can also enhance MDSC, SPM, and neutrophil immunosuppressive functions. Together, these actions promote tumor angiogenesis, growth, proliferation, metastasis, and immune escape
Paper: Gamma-delta (γδ) T cells: friend or foe in cancer development?. Yijing Zhao, et al. J Transl Med. 2018;16:3. PMC5761189, Fig. 2
Pathway figure: Antitumor and protumor functions of GD T cells
